# gltA to gltB operon

Organism: Bacillus subtilis 168
Source: SubtiWiki

Genes in order:
1. gltA (BSU_18450): glutamate synthase (large subunit)
2. gltB (BSU_18440): glutamate synthase (small subunit)

Translation inhibition: fsra
Indirect effect: fur
Activated by: gltC
Sigma factor: sigA
Repressed by: tnrA
